Pathway figure: E3 Ligase Nedd4 Promotes Axon Branching by Downregulating PTEN.
Paper: E3 Ligase Nedd4 Promotes Axon Branching by Downregulating PTEN. Jovana Drinjakovic, et al. Neuron. 2010 Feb 11;65(3):341-357. PMC2862300, Figure 9

Caption: A Proposed Model for How Nedd4-Mediated Downregulation of PTEN Promotes PI3K Signaling in an Axon and Its BranchingIn this model, external signals promote or reduce axon branching by modulating Nedd4-dependent PTEN downregulation, and consequently, the levels of downstream PI3K signals. An increase in Nedd4 activity results in reduced PTEN levels and therefore promotes the PI3K pathway and the downstream cytoskeletal rearrangements that favor branch growth. Conversely, an elevation in PTEN levels due to compromised Nedd4 activity inhibits PI3K signaling and reduces arbor growth.
